Organism: Homo sapiens

Regulation collected from pathway and interaction resources:
FOXP3 (Forkhead box protein P3) regulates transcription of [this gene product] [HTRIdb; PMID 20554955]

Intercellular roles and location: intracellular

Target: C2orf48
Identifier: Q96LS8
Protein name: Putative uncharacterized protein C2orf48